A lipid-related gene of Caenorhabditis elegans (LIPID MAPS Proteome Database).

GO function: carbohydrate binding (IEA); transferase activity, transferring hexosyl groups (IEA)
GO process: lipid glycosylation (IEA)
Domains: Glycosyl transferase, family 28, C-terminal

This is hpo-17, Protein HPO-17 (Caenorhabditis elegans).